Synthetic pathway to the sulphonamides 4a–4d, 5a–5d, 6a–6d, 7a–7d, and 8a–8d
Synthesis and biological evaluation of benzenesulphonamide-bearing 1,4,5-trisubstituted-1,2,3-triazoles possessing human carbonic anhydrase I, II, IV, and IX inhibitory activity. Rajiv Kumar, et al. J Enzyme Inhib Med Chem. 2017;32(1):1187-1194. PMC6009984, SF1

Synthetic pathway to the sulphonamides 4a–4d, 5a–5d, 6a–6d, 7a–7d, and 8a–8d. Reagents and conditions: (i) HCl, NaNO2, H2O, 0 °C, 15 min; (ii) NaN3, 0 °C, 30 min; (iii) Piperidine, DMSO, 70 °C, 4 h; (iv) NaOH, reflux, 3 h then H3O+; (v) NH3 solution, stir, 22 h; (vi) NH2NH2.H2O, EtOH, reflux, 10–12 h; (vii) LiAlH4, dry THF, reflux, 2 h then H3O+.
